NADH dehydrogenase (ubiquinone) Fe-S protein 6
KEGG ortholog K03939
Symbol: NDUFS6

[Pathways]
Oxidative phosphorylation (map00190)
Metabolic pathways (map01100)
Thermogenesis (map04714)
Retrograde endocannabinoid signaling (map04723)
Non-alcoholic fatty liver disease (map04932)
Alzheimer disease (map05010)
Parkinson disease (map05012)
Amyotrophic lateral sclerosis (map05014)
Huntington disease (map05016)
Prion disease (map05020)
Pathways of neurodegeneration - multiple diseases (map05022)
Chemical carcinogenesis - reactive oxygen species (map05208)
Diabetic cardiomyopathy (map05415)

[Modules]
NADH dehydrogenase (ubiquinone) Fe-S protein/flavoprotein complex, mitochondria (M00143)

[Diseases]
Mitochondrial complex I deficiency (H00473)

[Genes in model organisms]
Homo sapiens (human): NDUFS6
Mus musculus (house mouse): Ndufs6, Ndufs6b, 631040
Drosophila melanogaster (fruit fly): ND-13A
Caenorhabditis elegans (nematode): nduf-6
Arabidopsis thaliana (thale cress): AT3G03070
Rattus norvegicus (rat): Ndufs6-ps1, Ndufs6
Danio rerio (zebrafish): ndufs6
Oryza sativa japonica (Japanese rice): 4344724

[Cross-references]
TC: 3.D.1.6

[References]
Loeffen J et al. cDNA sequence and chromosomal localization of the remaining three human nuclear encoded iron sulphur protein (IP) subunits of complex I: the human IP fraction is completed. Biochem Biophys Res Commun 247:751-8 (1998) PMID:9647766
